MNXR104493: Spermidine acetyltransferase spermine

Reaction: 2 acetyl-CoA (MNXM1104266) + spermine (MNXM408) = N1 N12 Diacetylspermine (MNXM168616) + 2 CoA (MNXM727276)
Not balanced or not checked.
Compounds:
- acetyl-CoA (MNXM1104266; chebi:57288), C23H34N7O17P3S, charge -4, SMILES CC(=O)SCCNC(=O)CCNC(=O)[C@H](O)C(C)(C)COP(=O)([O-])OP(=O)([O-])OC[C@H]1O[C@@H](N2C=NC3=C2N=CN=C3N)[C@H](O)[C@@H]1OP(=O)([O-])[O-]
- spermine (MNXM408; chebi:45725), C10H30N4, charge 4, SMILES [NH3+]CCC[NH2+]CCCC[NH2+]CCC[NH3+]
- N1 N12 Diacetylspermine (MNXM168616; biggM:diasprm)
- CoA (MNXM727276; chebi:57287), C21H32N7O16P3S, charge -4, SMILES CC(C)(COP(=O)([O-])OP(=O)([O-])OC[C@H]1O[C@@H](N2C=NC3=C2N=CN=C3N)[C@H](O)[C@@H]1OP(=O)([O-])[O-])[C@@H](O)C(=O)NCCC(=O)NCCS

The same reaction in each source database:
- BiGG SPMDAT3 (Spermidine acetyltransferase spermine): 2 Coenzyme A + 2 H+ + N1 N12 Diacetylspermine C14H32N4O2 = 2 Acetyl-CoA + Spermine C10H30N4
